A drug

Properties:
* Formula: C1645H2580N476O522S11
* Exact mass: 37706.6900
* Mol weight: 37729.70
* Type: Peptide
* Sequence: ESLGTEQRVV GRAAEVPGPE PGQQEQLVFG SGDAVELSCP PPGGGPMGPT VWVKDGTGLV PSERVLVGPQ RLQVLNASHE DSGAYSCRQR LTQRVLCHFS VRVTDAPSSG DDEDGEDEAE DTGVDTGAPY WTRPERMDKK LLAVPAANTV RFRCPAAGNP TPSISWLKNG REFRGEHRIG GIKLRHQQWS LVMESVVPSD RGNYTCVVEN KFGSIRQTYT LDVLERSPHR PILQAGLPAN QTAVLGSDVE FHCKVYSDAQ PHIQWLKHVE VNGSKVGPDG TPYVTVLKTA GANTTDKELE VLSLHNVTFE DAGEYTCLAG NSIGFSHHSA WLVVLPVSLE SNASMSSNT (Disulfide bridge: 39-97, 154-206, 253-317)

Efficacy:
* Congenital disease treatment

Targets:
* FGFR3 (CD333)

The drug described above: Recifercept (USAN/INN)
KEGG drug D12284

Classification:
* Target-based classification of drugs > Protein kinases > Receptor tyrosine kinases (RTK) > FGFR family > FGFR3 (CD333)

Comment:
* Ligand decoy
* Treatment of achondroplasia

Cross-references:
* CAS: 2226238-09-9
* PubChem: 497620697
